UEVLD (UEV and lactate/malate dehyrogenase domains)
Signalling relations curated in SPIKE. Organism: Homo sapiens.

Interacts with: RNF4 (Y2H) [PMID 19549727]; TRAF6 (Y2H) [PMID 19549727]; GALM (Y2H) [PMID 19549727]; LRSAM1 (Y2H) [PMID 19549727]; DTX3 (Y2H) [PMID 19549727]; RNF114 (Y2H) [PMID 19549727]